PHLDB1 (Homo sapiens): relations recorded in Comparative Toxicogenomics Database
This database curates links between chemicals and genes. Its gene-to-gene pairs are inferred by rule, often only because both genes are linked to the same chemical, so the cited papers may not show a direct effect.

PHLDB1 has its expression controlled by INS [PMID 28628672]; TGFB1 [PMID 30165855].
PHLDB1 is affected by (-)-epigallocatechin 3-gallate [PMID 22079256]; 17beta-estradiol [PMID 30165855, 31614463]; 2-methylcholine [PMID 21179406]; 3-isobutyl-1-methyl-7H-xanthine [PMID 28628672]; 4,4'-sulfonyldiphenol [PMID 28628672, 31601247]; Bisphenol B [PMID 34186270]; CGP 52608 [PMID 28238834]; FR900359 [PMID 37730182]; N(alpha)-methyl-L-tryptophan [PMID 31054353]; S-(1,2-dichlorovinyl)-L-cysteine [PMID 33725128]; acrolein [PMID 32699268]; acrylamide [PMID 32763439]; aflatoxin B1 [PMID 30157460]; alpha-pinene [PMID 32699268]; aristolochic acid A [PMID 33212167]; benzo[a]pyrene [PMID 22228805, 27901495, 30157460, 32234424, 32717239]; benzo[e]pyrene [PMID 30157460]; bisphenol A [PMID 32387340, 33376534, 34186270]; bisphenol F [PMID 28628672]; butanal [PMID 26079696]; caffeine [PMID 35688186]; cisplatin [PMID 27392435]; cobalt dichloride [PMID 19320972, 24386269]; coumarin [PMID 35688186]; dexamethasone [PMID 28628672].
PHLDB1 is affected by dicrotophos [PMID 28302478]; fulvestrant [PMID 31601247]; indometacin [PMID 28628672]; ivermectin [PMID 32959892]; methapyrilene [PMID 30157460]; nickel atom [PMID 25583101]; ozone [PMID 32699268]; potassium chromate [PMID 22079256]; quercetin [PMID 19207037]; silicon dioxide [PMID 25895662]; urethane [PMID 28818685]; valproic acid [PMID 29154799]; volatile organic compound [PMID 32699268]; zebularine [PMID 19194470]; zoledronic acid [PMID 24714768].
PHLDB1 is in a complex with RORA.